N(6)-methyl-AMP + H2O + H(+) = IMP + methylamine
Rhea reaction RHEA:16001

Left side:
- N(6)-methyl-AMP [N6-methyl-AMP(2−)]: CHEBI:144842; formula C11H14N5O7P, charge -2; SMILES CNc1ncnc2c1ncn2[C@@H]1O[C@H](COP(=O)([O-])[O-])[C@@H](O)[C@H]1O
- H2O [water]: CHEBI:15377; formula H2O, charge 0; SMILES O
- H(+) [hydron]: CHEBI:15378; formula H, charge 1; SMILES [H+]
Right side:
- IMP [IMP(2−)]: CHEBI:58053; formula C10H11N4O8P, charge -2; SMILES O=c1[nH]cnc2c1ncn2[C@@H]1O[C@H](COP(=O)([O-])[O-])[C@@H](O)[C@H]1O
- methylamine [methylammonium]: CHEBI:59338; formula CH6N, charge 1; SMILES C[NH3+]
Reaction SMILES (left to right): CNC1=NC=NC2=C1N=CN2[C@@H]1O[C@H](COP(=O)([O-])[O-])[C@@H](O)[C@H]1O.[H]O[H].[H+]>>O=C1NC=NC2=C1N=CN2[C@@H]1O[C@H](COP(=O)([O-])[O-])[C@@H](O)[C@H]1O.C[NH3+]
Status: approved, chemically balanced.
Gene Ontology function: GO:0062154 N6-methyl-AMP deaminase activity
Cross-references: Reactome R-HSA-2161187.5

Enzymes curated in Swiss-Prot (9 proteins, 9 organisms):
- Arabidopsis thaliana (Mouse-ear cress): MAPDA, N6-mAMP deaminase (Q8LPL7; physiological direction left-to-right; experimental; PMID:29884623)
- Homo sapiens (Human): MAPDA, N6-Methyl-AMP deaminase (Q6DHV7; physiological direction left-to-right; experimental; PMID:21755941, PMID:29884623, PMID:40840445)
- Bos taurus (Bovine): MAPDA, N6-Methyl-AMP deaminase (Q0VC13; physiological direction left-to-right; by similarity)
- Caenorhabditis elegans: adal-1, Adenosine deaminase-like protein (Q8IG39; physiological direction left-to-right; by similarity)
- Danio rerio (Zebrafish) (Brachydanio rerio): mapda, N6-Methyl-AMP deaminase (Q4V9P6; physiological direction left-to-right; by similarity)
- Drosophila melanogaster (Fruit fly): Ada, Adenosine deaminase-like protein (Q9VHH7; physiological direction left-to-right; by similarity)
- Drosophila pseudoobscura pseudoobscura (Fruit fly): GA11319, Adenosine deaminase-like protein (Q295P6; physiological direction left-to-right; by similarity)
- Mus musculus (Mouse): Mapda, N6-Methyl-AMP deaminase (Q80SY6; physiological direction left-to-right; by similarity)
- Xenopus laevis (African clawed frog): mapda.L, N6-Methyl-AMP deaminase-L (Q4V831; physiological direction left-to-right; by similarity)

Literature: PMID:29884623, PMID:40840445
